Tdrd6 (MGI:MGI:2679727)
GO-CAM causal activity model. Organism: Mus musculus.

Annotated activities:
- Tdrd6 acts causally upstream of or within germ cell development (results in development of spermatocyte) [direct assay: PMID 17141210]
- Tdrd6 has protein binding; input Tdrd7 [physical interaction: PMID 17141210]
Other statements:
- Tdrd6 (located in P granule (part of germ line cell)) [direct assay: PMID 17141210]
- Tdrd6 (located in P granule) [direct assay: PMID 16093322]
- Tdrd6 (located in endoplasmic reticulum (part of testis)) [direct assay: PMID 17662146]
- Tdrd6 (part of ribonucleoprotein complex (part of testis)) [direct assay: PMID 17141210]